PIANP: pathway-derived functional interactions
Reactome functional interaction network. Organism: Homo sapiens.

- PIANP is functionally linked, without direction, to [same complex, shared input] PILRA.